Jasmonoyl-Amino-Acid-Conjugates (cpd36383) in ModelSEED biochemistry

formula C14H19NO4R, charge -1; SMILES *[C@H](NC(=O)CC1CCC(=O)C1C/C=C\CC)C(=O)[O-]

Synonyms: a jasmonoyl-L-amino acid; a jasmonyl-L-amino acid

MetaCyc Jasmonoyl-Amino-Acid-Conjugates; ChEBI 136183

Formed in:
- ATP + Jasmonic-Acids + L-Amino-Acids <=> PPi + AMP + H+ + Jasmonoyl-Amino-Acid-Conjugates (rxn48210)
- ATP + L-Amino acid + Jasmonic-Acids <=> PPi + AMP + H+ + Jasmonoyl-Amino-Acid-Conjugates (rxn53964)
Consumed in:
- O2 + Reduced flavin + Jasmonoyl-Amino-Acid-Conjugates <=> H2O + H+ + Flavin + CPD-19821 (rxn41911)
- H2O + Jasmonoyl-Amino-Acid-Conjugates <=> Jasmonic-Acids + L-Amino-Acids (rxn44748)
- H2O + Jasmonoyl-Amino-Acid-Conjugates <=> L-Amino acid + Jasmonic-Acids (rxn53242)
- O2 + Jasmonoyl-Amino-Acid-Conjugates + reduced [NADPH--hemoprotein reductase] <=> H2O + H+ + CPD-19821 + oxidized [NADPH--hemoprotein reductase] (rxn53770)